Tyrosine, Tryptophan, and Phenylalanine Metabolism in Escherichia coli UTI89
Subsystem of iUTI89_1310, a genome-scale metabolic model of Escherichia coli UTI89. It holds 23 reactions and 24 genes.

- D-Erythrose 4-phosphate + H2O + Phosphoenolpyruvate → 2-Dehydro-3-deoxy-D-arabino-heptonate 7-phosphate + Phosphate in the cytosol. 3-deoxy-D-arabino-heptulosonate 7-phosphate synthetase (EC 2.5.1.54), encoded by aroF or aroG or aroH.
- 2-Dehydro-3-deoxy-D-arabino-heptonate 7-phosphate → 3-Dehydroquinate + Phosphate in the cytosol. 3-dehydroquinate synthase (EC 4.2.3.4), encoded by aroB.
- 3-Dehydroquinate → 3-Dehydroshikimate + H2O in the cytosol. 3-dehydroquinate dehydratase, irreversible (EC 4.2.1.10), encoded by aroD.
- 3-Dehydroshikimate + H+ + NADPH ⇌ NADP+ + Shikimate in the cytosol. Shikimate dehydrogenase (EC 1.1.1.25, 1.1.1.282), encoded by ydiB or aroE.
- ATP + Shikimate → ADP + H+ + Shikimate 5-phosphate in the cytosol. Shikimate kinase (EC 2.7.1.71), encoded by aroK or aroL.
- Phosphoenolpyruvate + Shikimate 5-phosphate ⇌ 5-O-(1-Carboxyvinyl)-3-phosphoshikimate + Phosphate in the cytosol. 3-phosphoshikimate 1-carboxyvinyltransferase (EC 2.5.1.19), encoded by aroA.
- 5-O-(1-Carboxyvinyl)-3-phosphoshikimate → Chorismate + Phosphate in the cytosol. Chorismate synthase (EC 4.2.3.5), encoded by aroC.
- Chorismate + L-Glutamine → Anthranilate + L-Glutamate + H+ + Pyruvate in the cytosol. Anthranilate synthase (EC 4.1.3.27), encoded by trpD and trpE.
- Acetyl-CoA + Anthranilate → N-Acetylanthranilate + CoA in the cytosol. Acetyl-CoA:anthranilate acetyltransferase, encoded by nhoA.
- Anthranilate + 5-Phospho-alpha-D-ribose 1-diphosphate → Diphosphate + N-(5-Phospho-D-ribosyl)anthranilate in the cytosol. Anthranilate phosphoribosyltransferase (EC 2.4.2.18), encoded by trpD.
- N-(5-Phospho-D-ribosyl)anthranilate → 1-(2-Carboxyphenylamino)-1-deoxy-D-ribulose 5-phosphate in the cytosol. Phosphoribosylanthranilate isomerase (irreversible) (EC 5.3.1.24), encoded by trpC.
- 1-(2-Carboxyphenylamino)-1-deoxy-D-ribulose 5-phosphate + H+ → C'-(3-Indolyl)-glycerol 3-phosphate + CO2 + H2O in the cytosol. Indole-3-glycerol-phosphate synthase (EC 4.1.1.48), encoded by trpC.
- C'-(3-Indolyl)-glycerol 3-phosphate + L-Serine → Glyceraldehyde 3-phosphate + H2O + L-Tryptophan in the cytosol. Tryptophan synthase (indoleglycerol phosphate) (EC 4.2.1.20), encoded by trpA and trpB.
- H2O + L-Tryptophan ⇌ Indole + Ammonium + Pyruvate in the cytosol. Tryptophanase (L-tryptophan) (EC 4.1.99.1), encoded by tnaA.
- Indole + L-Serine → H2O + L-Tryptophan in the cytosol. Tryptophan synthase (indole) (EC 4.2.1.122, 4.2.1.20), encoded by trpA and trpB.
- C'-(3-Indolyl)-glycerol 3-phosphate → Glyceraldehyde 3-phosphate + Indole in the cytosol. Tryptophan synthase (indoleglycerol phosphate) (EC 4.1.2.8, 4.2.1.20), encoded by trpA and trpB.
- 2-Oxoglutarate + L-Phenylalanine ⇌ L-Glutamate + Phenylpyruvate in the cytosol. Phenylalanine transaminase (EC 2.6.1.57, 2.6.1.5, 2.6.1.9, 2.6.1.1), encoded by tyrB or aspC or ilvE.
- 2-Oxoglutarate + L-Tyrosine ⇌ 3-(4-Hydroxyphenyl)pyruvate + L-Glutamate in the cytosol. Tyrosine transaminase (EC 2.6.1.57, 2.6.1.5, 2.6.1.9, 2.6.1.1), encoded by tyrB or aspC.
- Chorismate → Prephenate in the cytosol. Chorismate mutase (EC 5.4.99.5), encoded by pheA or tyrA.
- NAD+ + Prephenate → 3-(4-Hydroxyphenyl)pyruvate + CO2 + NADH in the cytosol. Prephenate dehydrogenase (EC 1.3.1.12), encoded by tyrA.
- H+ + Prephenate → CO2 + H2O + Phenylpyruvate in the cytosol. Prephenate dehydratase (EC 4.2.1.91, 4.2.1.51), encoded by pheA.
- NAD+ + Quinate ⇌ 3-Dehydroquinate + 2 H+ + NADH in the cytosol. Quinate dehydrogenase (EC 1.1.1.24, 1.1.1.282), encoded by ydiB.
- H2O + Phosphotyrosine → Phosphate + L-Tyrosine in the periplasm. Phospho-L-tyrosine phosphatase (periplasmic), encoded by aphA.

Genes: nhoA, trpD, trpE, pheA, tyrA, aroC, aroF, aroG, aroH, aroB, aroD, trpC, tyrB, aspC, ilvE, aroA, ydiB, tnaA, trpA, trpB, aphA, aroE, aroK, aroL